Organism: Homo sapiens

Components:
1. CBX4 (E3 SUMO-protein ligase CBX4, UniProt O00257)
2. BMI1 (Polycomb complex protein BMI-1, UniProt P35226)
3. RING1 (E3 ubiquitin-protein ligase RING1, UniProt Q06587)
4. PHC2 (Polyhomeotic-like protein 2, UniProt Q8IXK0)

EC: 2.3.2.27
Evidence: biological system reconstruction evidence based on inference from background scientific knowledge used in manual assertion (ECO:0005547)
References: PMID 22325352, PMID 26711500, PMID 28087428, PMID 34009336, PMID 34680880

Complex: Polycomb repressive complex 1, RING1-PCGF4-CBX4-PHC2 variant
Complex Portal accession: CPX-7506
Also called: RING1A-BMI1-CBX4-PHC2 complex; cPRC1.4 complex; Canonical PRC1 complex

E3 ubiquitin-protein ligase that acts as a transcriptional repressor by mediating the monoubiquitination of Lys-119 of histone H2A, compacting chromatin, stalling RNA polymerase II and transcriptionally silencing genes critical for development. CBX4 contributes to the maintenance of epithelial identity in the developing epidermis by repressing non-epidermal gene expression programs.

Properties: The RING1 and PCGF component associate through extensive contacts between partially hydrophilic surfaces of their RING fingers, forming a heterodimeric RING ubiquitin ligase. The Ub-like motif in RING1 binds the CBX protein. Ub-like motifs of PCGF2/4 proteins bind PHC family members. PRC1 aggregates may form in a cooperativity-driven, hierarchical manner, for example through heterodimerization of RING1-RING2. MBT domain (IPR004092) proteins are often found associated with these complexes.

Gene Ontology: histone ubiquitin ligase activity (H2A-K119 specific) (GO:0140862); chromatin (GO:0000785); negative regulation of DNA-templated transcription (GO:0045892); PRC1 complex (GO:0035102); heterochromatin formation (GO:0031507)